Reaction: NADH (MNXM10) + H(+) (MNXM1) + (11Z)-octadecenoyl-CoA (MNXM728520) + O2 (MNXM735438) = (9Z,12Z)-octadecadienoyl-CoA (MNXM735506) + NAD(+) (MNXM8) + 2 H2O (WATER)
Mass and charge balanced.
Compounds:
- NADH (MNXM10; chebi:57945), C21H27N7O14P2, charge -2, SMILES NC(=O)C1=CN([C@@H]2O[C@H](COP(=O)([O-])OP(=O)([O-])OC[C@H]3O[C@@H](N4C=NC5=C4N=CN=C5N)[C@H](O)[C@@H]3O)[C@@H](O)[C@H]2O)C=CC1
- H(+) (MNXM1; mnx:PROTON), H, charge 1, SMILES [H+]
- (11Z)-octadecenoyl-CoA (MNXM728520; chebi:75121), C39H64N7O17P3S, charge -4, SMILES CCCCCC/C=C\CCCCCCCCCC(=O)SCCNC(=O)CCNC(=O)[C@H](O)C(C)(C)COP(=O)([O-])OP(=O)([O-])OC[C@H]1O[C@@H](N2C=NC3=C2N=CN=C3N)[C@H](O)[C@@H]1OP(=O)([O-])[O-]
- O2 (MNXM735438; chebi:15379), O2, charge 0, SMILES O=O
- (9Z,12Z)-octadecadienoyl-CoA (MNXM735506; chebi:57383), C39H62N7O17P3S, charge -4, SMILES CCCCC/C=C\C/C=C\CCCCCCCC(=O)SCCNC(=O)CCNC(=O)[C@H](O)C(C)(C)COP(=O)([O-])OP(=O)([O-])OC[C@H]1O[C@@H](N2C=NC3=C2N=CN=C3N)[C@H](O)[C@@H]1OP(=O)([O-])[O-]
- NAD(+) (MNXM8; chebi:57540), C21H26N7O14P2, charge -1, SMILES NC(=O)C1=CC=C[N+]([C@@H]2O[C@H](COP(=O)([O-])OP(=O)([O-])OC[C@H]3O[C@@H](N4C=NC5=C4N=CN=C5N)[C@H](O)[C@@H]3O)[C@@H](O)[C@H]2O)=C1
- H2O (WATER; mnx:WATER), H2O, charge 0, SMILES [H]O[H]

The same reaction in each source database:
- BiGG: 2 H2O H2O + Nicotinamide adenine dinucleotide + Linoelaidyl coenzyme A = H+ + Nicotinamide adenine dinucleotide - reduced + O2 O2 + 11-Octadecenoyl Coenzyme A

Names: Fatty Acyl Coenzyme A Desaturase (N-C18:1CoA -> N-C18:2CoA)

Source identifiers: BiGG DESAT18_12
MetaNetX MNXR155734
